Organism: Clostridium perfringens (strain 13 / Type A)

Member: Glycogen synthase, gene glgA (CPE0064), UniProt Q8XPA1, EC 2.4.1.21
  [(1->4)-alpha-D-glucosyl](n) + ADP-alpha-D-glucose = [(1->4)-alpha-D-glucosyl](n+1) + ADP + H(+) [RHEA:18189]
  Function: Synthesizes alpha-1,4-glucan chains using ADP-glucose.
  Evidence for the pathway: by sequence model
Member: 1,4-alpha-glucan branching enzyme GlgB 1, gene glgB1 (CPE0063), UniProt Q8XPA2, EC 2.4.1.18
  Transfers a segment of a (1->4)-alpha-D-glucan chain to a primary hydroxy group in a similar glucan chain.
  Function: Catalyzes the formation of the alpha-1,6-glucosidic linkages in glycogen by scission of a 1,4-alpha-linked oligosaccharide from growing alpha-1,4-glucan chains and the subsequent attachment of the oligosaccharide to the alpha-1,6 position.
Member: 1,4-alpha-glucan branching enzyme GlgB 2, gene glgB2 (CPE1588), UniProt Q8XK15, EC 2.4.1.18
  Transfers a segment of a (1->4)-alpha-D-glucan chain to a primary hydroxy group in a similar glucan chain.
Member: Glucose-1-phosphate adenylyltransferase, gene glgC (CPE0068), UniProt Q8XP97, EC 2.7.7.27
  alpha-D-glucose 1-phosphate + ATP + H(+) = ADP-alpha-D-glucose + diphosphate [RHEA:12120]
  Evidence for the pathway: by sequence model

Pathway: glycogen biosynthesis (glycan biosynthesis) in Clostridium perfringens (strain 13 / Type A).
